SOD2
Type: protein
Organism: Homo sapiens
Identifier: P04179
Protein name: Superoxide dismutase [Mn], mitochondrial

Targets:
SOD2 up-regulates the quantity of dioxygen (small molecule) by chemical modification. PMID 29301787
SOD2 up-regulates the quantity of hydrogen peroxide (small molecule) by chemical modification. PMID 29301787
SOD2 down-regulates the quantity of superoxide (small molecule) by chemical modification. PMID 29301787